MNXR189295: Enoyl Coenzyme A Hydratase

Reaction: (2E)-nonenoyl-CoA (MNXM1101923) + H2O (WATER) = (3R)-hydroxynonanoyl-CoA (MNXM1101953)
Mass and charge balanced.
Compounds:
- (2E)-nonenoyl-CoA (MNXM1101923; chebi:76292), C30H46N7O17P3S, charge -4, SMILES CCCCCC/C=C/C(=O)SCCNC(=O)CCNC(=O)[C@H](O)C(C)(C)COP(=O)([O-])OP(=O)([O-])OC[C@H]1O[C@@H](N2C=NC3=C2N=CN=C3N)[C@H](O)[C@@H]1OP(=O)([O-])[O-]
- H2O (WATER; mnx:WATER), H2O, charge 0, SMILES [H]O[H]
- (3R)-hydroxynonanoyl-CoA (MNXM1101953; metacycM:CPD-15658), C30H48N7O18P3S, charge -4, SMILES CCCCCC[C@@H](O)CC(=O)SCCNC(=O)CCNC(=O)[C@H](O)C(C)(C)COP(=O)([O-])OP(=O)([O-])OC[C@H]1O[C@@H](N2C=NC3=C2N=CN=C3N)[C@H](O)[C@@H]1OP(=O)([O-])[O-]
EC numbers: 4.2.1.119 (enoyl-CoA hydratase 2)

The same reaction in each source database:
- BiGG HMR_3195 (Enoyl Coenzyme A Hydratase): 3-Hydroxynonanoyl Coenzyme A = H2O H2O + (2E)-Nonenoyl Coenzyme A
- MetaCyc RXN-14794: (3R)-hydroxynonanoyl-CoA <= 2-trans-nonenoyl-CoA + H2O
- ModelSEED rxn42920: (3R)-hydroxy-nonanoyl-CoA = H2O + 2-trans-nonenoyl-CoA
- VMH HMR_3195: Water + (2E)-Nonenoyl Coenzyme A => 3-Hydroxynonanoyl Coenzyme A
